Reaction class: C1x-C1y:*-C1b:C1x+N2x-C1x+N1y; C2x-C1y:*-C1b:C1x+N2x-C1x+N1y; N2x-N1y:*-C1a:C1x+C2x-C1y+C1y
KEGG reaction class RC02213 (atom-type changes at the reaction centre, the different atoms and the matched atoms)

[Substrate-product pairs]
Piperideine / Lobelanine

[Reactions]
Piperideine + trans-Cinnamate + Benzoyl-CoA <=> Lobelanine + CoA (R08423)
